Curated chemical-gene interactions, Comparative Toxicogenomics Database
Organism: Rattus norvegicus

Interactions in context:
- the compound inhibits the reaction [Smoke analog results in increased phosphorylation of AKT1 protein] (PMID 19299917)
- the compound inhibits the reaction [Smoke analog results in increased phosphorylation of MAPK1 protein] (PMID 19299917)
- the compound inhibits the reaction [Smoke analog results in increased phosphorylation of MAPK3 protein] (PMID 19299917)
- the compound inhibits the reaction [Smoke analog results in increased expression of MMP9 mRNA] (PMID 19299917)
- the compound inhibits the reaction [Smoke analog results in increased secretion of MMP9 protein] (PMID 19299917)

Compound: GGTI-2133 (MeSH C547856)
